Data on one enzyme class from the literature (BRENDA)
Natural substrates and products in Komagataeibacter xylinus: D-mannitol + ferricytochrome c -> D-fructose + ferrocytochrome c [Oikawa 1997]
Substrates and products in Komagataeibacter xylinus: acyclic D-erythro polyols + ferricytochrome c -> acyclic D-erythro ketoses + ferrocytochrome c (no other substances than D-mannitol and D-sorbitol are accepted as substrates) [Oikawa 1997]; D-sorbitol + ferricytochrome c -> D-fructose + ferrocytochrome c [Oikawa 1997]
Cofactors in Komagataeibacter xylinus: cytochrome c [Oikawa 1997]; no activity with NAD+ and NADP+ [Oikawa 1997]; phenazine methosulfate (suitable as electron acceptor) [Oikawa 1997]
Inhibitors (-) in Komagataeibacter xylinus: Hg2+ (strong inhibitor) [Oikawa 1997]; p-quinone [Oikawa 1997]
Ki in Komagataeibacter xylinus: 0.18 mM for p-quinone [Oikawa 1997]
KM in Komagataeibacter xylinus: 0.098 mM for D-mannitol (with phenanzine methosulfate as electron acceptor) [Oikawa 1997]
Specific activity in Komagataeibacter xylinus: 213 µmol/min/mg [Oikawa 1997]
Subunits in Komagataeibacter xylinus: trimer (alpha,beta,gamma 1 * 69000 + 1 * 51000 + 1 * 20000, SDS-PAGE) [Oikawa 1997]
Molecular weight in Komagataeibacter xylinus: 20000 Da (alpha,beta,gamma 1 * 69000 + 1 * 51000 + 1 * 20000, SDS-PAGE) [Oikawa 1997]; 51000 Da (alpha,beta,gamma 1 * 69000 + 1 * 51000 + 1 * 20000, SDS-PAGE) [Oikawa 1997]; 69000 Da (alpha,beta,gamma 1 * 69000 + 1 * 51000 + 1 * 20000, SDS-PAGE) [Oikawa 1997]; 140000 Da (gel filtration) [Oikawa 1997]
pH optimum in Komagataeibacter xylinus: 5 [Oikawa 1997]
pH range in Komagataeibacter xylinus: 3-8 [Oikawa 1997]
Temperature optimum in Komagataeibacter xylinus: 40 °C [Oikawa 1997]
Temperature range in Komagataeibacter xylinus: 20-60 °C [Oikawa 1997]
pH stability in Komagataeibacter xylinus: 4-7 (stable for 30 min at 30°C) [Oikawa 1997]
Thermal stability in Komagataeibacter xylinus: 50 °C (stable up to 50°C at pH 6) [Oikawa 1997]
Natural substrates and products in Gluconobacter oxydans: D-mannitol + ferricytochrome c -> D-fructose + ferrocytochrome c [Arcus 1956, Edson 1966]
Substrates and products in Gluconobacter oxydans: acyclic D-erythro polyols + ferricytochrome c -> acyclic D-erythro ketoses + ferrocytochrome c (activity found with erythritiol, ribitol, D-arabinitol, D-sorbitol and others) [Arcus 1956, Edson 1966]; D-mannitol + ferricytochrome c -> D-fructose + ferrocytochrome c (other hydrogen acceptors: phenol blue, ferricyanide, phenolindo-2,6-dichlorophenol, o-chlorophenolindo-2,6-dichlorophenol) [Arcus 1956, Edson 1966]; D-sorbitol + ferricytochrome c -> D-fructose + ferrocytochrome c [Arcus 1956, Edson 1966]; D-arabitol + ferricytochrome c <=> ? [Edson 1966]; ribitol + ferricytochrome c <=> D-ribulose + ferrocytochrome c [Edson 1966]
Cofactors in Gluconobacter oxydans: cytochrome c [Arcus 1956]; methylene blue (suitable as electron acceptor) [Arcus 1956]; other electron acceptors: phenol blue, ferricyanide, phenolindo-2,6-dichlorophenol, o-chlorophenolindo-2,6-dichlorophenol [Edson 1966]
Metals and ions in Gluconobacter oxydans: Ca2+ (restores activity after inactivation with EDTA and storage) [Arcus 1956, Edson 1966]; Mg2+ (restores activity after inactivation with EDTA and storage) [Arcus 1956, Edson 1966]
Inhibitors (-) in Gluconobacter oxydans: EDTA [Arcus 1956]
KM in Gluconobacter oxydans: 34 mM for D-mannitol [Arcus 1956]; 17 mM for D-arabitol [Edson 1966]; 20 mM for D-sorbitol [Edson 1966]; 31 mM for D-mannitol [Edson 1966]; 44 mM for ribitol [Edson 1966]
pH optimum in Gluconobacter oxydans: 5.4 [Arcus 1956]; 5 [Edson 1966]
Storage in Gluconobacter oxydans: 0°C, stable for several weeks, lost activity can be restored by adding Ca2+ or Mg2+ [Edson 1966]
Natural substrates and products in Komagataeibacter xylinus KU-1: D-mannitol + ferricytochrome c -> D-fructose + ferrocytochrome c [Oikawa 1997]
Substrates and products in Komagataeibacter xylinus KU-1: acyclic D-erythro polyols + ferricytochrome c -> acyclic D-erythro ketoses + ferrocytochrome c (no other substances than D-mannitol and D-sorbitol are accepted as substrates) [Oikawa 1997]; D-sorbitol + ferricytochrome c -> D-fructose + ferrocytochrome c [Oikawa 1997]

Enzyme: EC 1.1.2.2: mannitol dehydrogenase (cytochrome).
Synonyms: polyol dehydrogenase
KEGG pathways: Fructose and mannose metabolism; Pentose and glucuronate interconversions
Protein in Komagataeibacter xylinus: studied in [Oikawa 1997]
Protein in Gluconobacter oxydans: studied in [Arcus 1956, Edson 1966]
Protein in Komagataeibacter xylinus KU-1: studied in [Oikawa 1997]

References:
[Arcus 1956] Arcus, A.C.; Edson, N.L. Polyol dehydrogenases. 2. The polyol dehydrogenases of acetobacter suboxydans and candida utilis (1956), Biochem. J., 64, 385-394.
[Edson 1966] Edson, N.L.; Shaw, D.R.D. Mannitol (cytochrome) dehydrogenase (1966), Methods Enzymol., 9, 147-149.
[Oikawa 1997] Oikawa, T.; Nakai, J.; Tsukagawa, Y.; Soda, K. A novel type of D-mannitol dehydrogenase from Acetobacter xylinum: occurrence, purification, and basic properties (1997), Biosci. Biotechnol. Biochem., 61, 1778-1782.